MNXR197589: delphinidin 3',5'-O-glucosyltransferase

Reaction: 2 UDP + ternatin C5 + 2 H(+) = 2 UDP-alpha-D-glucose + delphinidin 3-O-(6''-O-malonyl)-beta-D-glucoside
Mass and charge balanced.
Compounds:
- UDP (MNXM1102128; chebi:58223), C9H11N2O12P2, charge -3, SMILES O=C1C=CN([C@@H]2O[C@H](COP(=O)([O-])OP(=O)([O-])[O-])[C@@H](O)[C@H]2O)C(=O)N1
- ternatin C5 (MNXM1371482; metacycM:CPD-7864), C36H40O25, charge -2, SMILES O=C([O-])CC(=O)OC[C@H]1O[C@@H](OC2=CC3=C([O-])C=C([O-])C=C3[O+]=C2C2=CC(O[C@@H]3O[C@H](CO)[C@@H](O)[C@H](O)[C@H]3O)=C(O)C(O[C@H]3O[C@@H](CO)[C@H](O)[C@@H](O)[C@@H]3O)=C2)[C@H](O)[C@@H](O)[C@@H]1O
- H(+) (MNXM1; mnx:PROTON), H, charge 1, SMILES [H+]
- UDP-alpha-D-glucose (MNXM1364019; chebi:58885), C15H22N2O17P2, charge -2, SMILES O=C1C=CN([C@@H]2O[C@H](COP(=O)([O-])OP(=O)([O-])O[C@H]3O[C@H](CO)[C@@H](O)[C@H](O)[C@H]3O)[C@@H](O)[C@H]2O)C(=O)N1
- delphinidin 3-O-(6''-O-malonyl)-beta-D-glucoside (MNXM1371395; chebi:77887), C24H20O15, charge -2, SMILES O=C([O-])CC(=O)OC[C@H]1O[C@@H](OC2=CC3=C([O-])C=C([O-])C=C3[O+]=C2C2=CC(O)=C(O)C(O)=C2)[C@H](O)[C@@H](O)[C@@H]1O
EC numbers: 2.4.1.249 (delphinidin 3',5'-O-glucosyltransferase)

The same reaction in each source database:
- MetaCyc RXN-13411: 2 UDP-alpha-D-glucose + delphinidin 3-O-(6''-O-malonyl)-beta-D-glucoside => ternatin C5 + 2 UDP + 2 H+
